calcium channel MID1
KEGG ortholog K08284
Symbol: MID1

Functional classification
* KEGG Orthology (KO) > Brite Hierarchies > Protein families: signaling and cellular processes > Transporters
* Transporters > Other transporters > Accessory factors involved in transport

Genes in model organisms
* Saccharomyces cerevisiae (budding yeast): MID1
* Schizosaccharomyces pombe (fission yeast): yam8

Cross-references
* TC: 8.A.41.1

References
* Peiter E et al. The Saccharomyces cerevisiae Ca2+ channel Cch1pMid1p is essential for tolerance to cold stress and iron toxicity. FEBS Lett 579:5697-703 (2005) doi:10.1016/j.febslet.2005.09.058
